# RARB (retinoic acid receptor beta)

Organism: Homo sapiens
Source: CollecTRI
Content: signed transcription factor to target gene interactions collected from curated and text-mined resources

Activated targets (6):
- PLAT (plasminogen activator, tissue type): DoRothEA-A, GEREDB, HTRI, TFactS; PMID 19538480
- APOA1 (apolipoprotein A1): GEREDB; PMID 9392425
- HIF1A (hypoxia inducible factor 1 subunit alpha): ExTRI, NTNU curated; PMID 22964004
- OXT (oxytocin/neurophysin I prepropeptide): SIGNOR; PMID 6153132
- RARB (retinoic acid receptor beta): ExTRI, TRRUST; PMID 10629091, 10734315, 10929206, 11158236, 11358817, 11683489, 11979430, 11980632, 12392082, 12767074, 12943740, 15651062 and 17 more
- THBD (thrombomodulin): GEREDB, TRRUST; PMID 11036068, 9269772

Repressed targets (6):
- PTGS2 (prostaglandin-endoperoxide synthase 2): ExTRI, NTNU curated; PMID 11821953, 16170369
- DES (desmin): GEREDB; PMID 12223147
- HOXA5 (homeobox A5): GEREDB, HTRI; PMID 17804711
- RARG (retinoic acid receptor gamma): ExTRI, GEREDB; PMID 11173543, 1649387, 1650576
- CA2 (carbonic anhydrase 2): GEREDB; PMID 8093562
- AFP (alpha fetoprotein): ExTRI, NTNU curated; PMID 7519016

Targets with no sign in the literature, counted as activated by default (42):
- AKT1 (AKT serine/threonine kinase 1): ExTRI; PMID 16613989
- CKAP2 (cytoskeleton associated protein 2): ExTRI; PMID 1850696
- RBP2 (retinol binding protein 2): ExTRI, NTNU curated; PMID 8015546
- GSTP1 (glutathione S-transferase pi 1): ExTRI; PMID 21116117
- LRAT (lecithin retinol acyltransferase): ExTRI; PMID 18652909
- ADH1C (alcohol dehydrogenase 1C (class I), gamma polypeptide): ExTRI; PMID 1996113
- FGFR1 (fibroblast growth factor receptor 1): ExTRI; PMID 18075297
- ICAM1 (intercellular adhesion molecule 1): ExTRI; PMID 7647034
- ACTB (actin beta): ExTRI; PMID 10629091
- HAP1 (huntingtin associated protein 1): ExTRI; PMID 17706600
- ISL1 (ISL LIM homeobox 1): GEREDB; PMID 15649461
- IGFBP3 (insulin like growth factor binding protein 3): GEREDB; PMID 16760641
- TUBB3 (tubulin beta 3 class III): ExTRI; PMID 8011555
- ADH5 (alcohol dehydrogenase 5 (class III), chi polypeptide): DoRothEA-A, HTRI, TRRUST; PMID 1996113
- KISS1 (KiSS-1 metastasis suppressor): ExTRI; PMID 23583907
- ACHE (acetylcholinesterase (Yt blood group)): ExTRI; PMID 8389000
- EGFR (epidermal growth factor receptor): ExTRI; PMID 16170369
- GLUD1 (glutamate dehydrogenase 1): ExTRI; PMID 8606156
- NGF (nerve growth factor): ExTRI; PMID 11158236
- MMP11 (matrix metallopeptidase 11): ExTRI; PMID 10075839
- CRYAB (crystallin alpha B): ExTRI, NTNU curated; PMID 15020706
- HPGDS (hematopoietic prostaglandin D synthase): ExTRI; PMID 21116117
- HOXD4 (homeobox D4): TFactS; PMID 7908827
- GH1 (growth hormone 1): ExTRI; PMID 8384988
- LAMB1 (laminin subunit beta 1): ExTRI; PMID 1646397, 2556699
- TH (tyrosine hydroxylase): TFactS
- PLAAT4 (phospholipase A and acyltransferase 4): TFactS; PMID 15850806
- CDKN2A (cyclin dependent kinase inhibitor 2A): ExTRI; PMID 11786399, 21868513
- RARA (retinoic acid receptor alpha): ExTRI; PMID 1337576, 1650576, 17291686
- CYP26A1 (cytochrome P450 family 26 subfamily A member 1): ExTRI; PMID 16012519, 16261163
- FOLR2 (folate receptor beta): HTRI; PMID 12543860
- IL1B (interleukin 1 beta): ExTRI; PMID 22964004
- ADAM10 (ADAM metallopeptidase domain 10): GEREDB; PMID 20655472
- CDKN2B (cyclin dependent kinase inhibitor 2B): ExTRI; PMID 11786399
- PPP1R1B (protein phosphatase 1 regulatory inhibitor subunit 1B): GEREDB; PMID 16026464
- HPS5 (HPS5 biogenesis of lysosomal organelles complex 2 subunit 2): ExTRI; PMID 18075297
- RSPH1 (radial spoke head component 1): ExTRI, NTNU curated; PMID 12614847
- RBP1 (retinol binding protein 1): ExTRI; PMID 16012519
- CRABP2 (cellular retinoic acid binding protein 2): ExTRI; PMID 7628539
- TAF2 (TATA-box binding protein associated factor 2): ExTRI; PMID 8389001
- PRKCA (protein kinase C alpha): ExTRI; PMID 10736427
- TRIM16 (tripartite motif containing 16): ExTRI; PMID 20729920
